SynGO synapse annotation of Vps35
Organism: Mus musculus
Type: Gene Ontology causal activity model
Rationale: Fig a-c: Fast scan cyclic voltammetry indicates elevated dopamine release in VKI slices (VPS35 KI slices) compared to WT. Fig 4f: Bathing slices with Quinpirole (a D2 agonist), shows enhanced inhibition of dopamine release in VKI slices when compared to WT. Fig4d: Decay times for the evoked dopamine transients is slower in VKI slices than WT, suggesting slower re-uptake of extracellular dopamine. Fig6: Western Blot analysis from striatum shows reduced total DAT protein levels and higher VMAT2 levels in VKI mice compared to WT. The enhanced dopamine evoked response can be correlated to elevated VMAT2 levels; while the increased decay time of dopamine release can be correlated to reduced DAT protein levels. Based on the results above, one might infer deficits in activity-dependent transporter recycling (DAT) to the plasma membrane via VPS35-positive endosomes in VKI mice. 18/01/2021 Dnyanada: The general term "modulation of chemical synaptic transmission" was used due to limited synaptic evidence. However, it is an interesting paper that demonstrates the functional role of VPS35 in dopaminergic neurons.. Experimental description: Conditional and constitutive knock-in mice were generated by Ozgene PLC (Australia) using a gene targeting approach in C57Bl/6 embryo stem cells (Bruce4). Genetic engineering targeted the Vps35 locus on murine chromosome 8 (85,260,392-85,299,802 reverse strand (GRCm38.p5); Ensemble genomic reference sequence ENSMUSG00000031696; NCBI mRNA reference sequence NM_022997.4). A floxed "mini-gene" consisting of: (1) splice acceptor, Vps35 exon 15-17 coding sequence, a polyadenylation signal (pA), and; (2) a PGK-neomycin (neo)-pA selection cassette internally flanked by FRT sites, was inserted into intron 14. The 5' targeting arm spanning endogenous exon 15 was used to introduce the Vps35 g.85,263,520G>A (p.D620N) mutation. Conditional animals (denoted cVKI) have their endogenous gene (exons 1-14) spliced to the mini-gene cassette (exons 15-17, pA); the PGK-neo-pA selection cassette was removed by crossing to transgenic animals expressing FlpE-recombinase. Heterozygous cVKI mice were crossed to transgenic animals expressing Cre-recombinase to remove the floxed mini-gene cassette, enabling heterozygous constitutive Vps35 p.D620N expression.

Annotated activities:
1. activity of Vps35 [cell fractionation, electrophysiology assay, knockout, qualitative western immunoblotting: PMID 30155515]
   part of: modulation of chemical synaptic transmission (occurs in dopaminergic synapse (part of basal ganglion)) [PMID 30155515]

Gene products: Vps35